# Smarca2-Smarce1-Mecp2 complex
Organism: Mus musculus
Source: CORUM 5.0

Subunits:
- Mecp2
- Smarca2
- Smarce1